rph to ysnB operon
Bacillus subtilis 168, SubtiWiki

Genes in order:
1. rph (BSU_28370): RNase PH (EC 2.7.7.56)
2. ysnA (BSU_28360): ITPase
3. ysnB (BSU_28350): putative metallophosphoesterase
